L-isoleucine biosynthesis in Stutzerimonas stutzeri (strain A1501) (Pseudomonas stutzeri)

Class: Amino-acid biosynthesis

Sub-pathway: L-isoleucine from 2-oxobutanoate
Step 2 of 4: Ketol-acid reductoisomerase (NADP(+)), gene ilvC (PST_3256), UniProt A4VPI6, EC 1.1.1.86
  (2R)-2,3-dihydroxy-3-methylbutanoate + NADP(+) = (2S)-2-acetolactate + NADPH + H(+) [RHEA:22068]
  (2R,3R)-2,3-dihydroxy-3-methylpentanoate + NADP(+) = (S)-2-ethyl-2-hydroxy-3-oxobutanoate + NADPH + H(+) [RHEA:13493]
  Cofactors: Mg(2+)
  Function: Involved in the biosynthesis of branched-chain amino acids (BCAA). Catalyzes an alkyl-migration followed by a ketol-acid reduction of (S)-2-acetolactate (S2AL) to yield (R)-2,3-dihydroxy-isovalerate. In the isomerase reaction, S2AL is rearranged via a Mg-dependent methyl migration to produce 3-hydroxy-3-methyl-2-ketobutyrate (HMKB). In the reductase reaction, this 2-ketoacid undergoes a metal-dependent reduction by NADPH to yield (R)-2,3-dihydroxy-isovalerate.
  Evidence for the pathway: by sequence model
Step 3 of 4: Dihydroxy-acid dehydratase, gene ilvD (PST_4012), UniProt A4VRN4, EC 4.2.1.9
  (2R)-2,3-dihydroxy-3-methylbutanoate => 3-methyl-2-oxobutanoate + H2O [RHEA:24809]
  (2R,3R)-2,3-dihydroxy-3-methylpentanoate => (S)-3-methyl-2-oxopentanoate + H2O [RHEA:27694]
  Cofactors: [2Fe-2S] cluster, Mg(2+)
  Evidence for the pathway: by sequence model
